UGT1A1 (UDP-glucuronosyltransferase 1A1, P22309), Homo sapiens
============================================================

Lipid metabolism enzyme curated in SwissLipids (SLP:000001697). Curated reactions: 5.

- 1 17beta-estradiol + 1 UDP-alpha-D-glucuronate => 1 H+ + 1 UDP + 1 17beta-estradiol 3-O-(beta-D-glucuronate) [RHEA:52461]
- 1 UDP-alpha-D-glucuronate + 1 17alpha-estradiol => 1 H+ + 1 17alpha-estradiol 3-O-(beta-D-glucuronate) + 1 UDP [RHEA:52869]
- 1 UDP-alpha-D-glucuronate + 1 2-hydroxy-17beta-estradiol => 1 H+ + 1 2-hydroxy-17beta-estradiol 3-O-(beta-D-glucuronate) + 1 UDP [RHEA:53005]
- 1 UDP-alpha-D-glucuronate + 1 2-hydroxyestrone => 1 2-hydroxyestrone 3-O-(beta-D-glucuronate) + 1 H+ + 1 UDP [RHEA:53049]
- 1 UDP-alpha-D-glucuronate + 1 2-methoxy-17beta-estradiol => 1 2-methoxy-17beta-estradiol 3-O-(beta-D-glucuronate) + 1 H+ + 1 UDP [RHEA:53073]